# N1a-N1b:*-O1b:C1b-C1b
KEGG reaction class RC00298 (atom-type changes at the reaction centre, the different atoms and the matched atoms)

[Substrate-product pairs]
- L-Lysine / N6-Hydroxy-L-lysine
- Tryptamine / N-Hydroxyl-tryptamine
- 2-Methylpropanamine / N-(2-Methylpropanyl)hydroxylamine
- L-Ornithine / N5-Hydroxy-L-ornithine

[Reactions]
- L-Lysine + Oxygen + NADPH + H+ <=> N6-Hydroxy-L-lysine + NADP+ + H2O (R00448)
- Tryptamine + Oxygen + NADPH <=> N-Hydroxyl-tryptamine + H2O + NADP+ (R08604)
- 2-Methylpropanamine + Reduced FMN + Oxygen <=> N-(2-Methylpropanyl)hydroxylamine + FMN + H2O (R11404)
- 2-Methylpropanamine + FADH2 + Oxygen <=> N-(2-Methylpropanyl)hydroxylamine + FAD + H2O (R11403)
- L-Ornithine + NADPH + H+ + Oxygen <=> N5-Hydroxy-L-ornithine + NADP+ + H2O (R10789)
- L-Ornithine + NADH + H+ + Oxygen <=> N5-Hydroxy-L-ornithine + NAD+ + H2O (R10790)

[Pathways]
- Tryptophan metabolism (rn00380)
- Biosynthesis of various siderophores (rn00975)
- Metabolic pathways (rn01100)
- Biosynthesis of secondary metabolites (rn01110)
- Microbial metabolism in diverse environments (rn01120)

[Orthologs]
- lysine N6-hydroxylase [EC:1.14.13.59] (K03897)
